Pathway figure: Mechano-transduction in cells is mediated through integrin activation upon binding to the ECM components, such as fibronectin
Paper: Proteoglycans as Mediators of Cancer Tissue Mechanics. Anna Barkovskaya, et al. Front Cell Dev Biol. 2020;8:569377. PMC7734320, F2
Candidate Mus musculus genes, from OCR of the figure and alias matching: Src, Vasp, Apk

Caption: Mechano-transduction in cells is mediated through integrin activation upon binding to the ECM components, such as fibronectin. Syndecans (S) facilitate this interaction by binding the ECM with HS chains. Intracellular syndecan domains activate signaling with PKCα (P) and via binding to PDZ-motif proteins. Integrin activation recruits a host of focal adhesion components, including integrin-binding adaptor proteins – talin and paxillin (PX); actin binding cytoskeletal proteins VASP and vinculin (V); and focal-adhesion associated kinases Src, FAK and ROCK. VASP and zyxin (Z) facilitate actin polymerization and connect it to the focal adhesion complex. Phosphorylation of p130Cas by Src allows docking and activation of several signaling pathways, such as the MAPK, the c-Jun N-terminal kinase (JNK) pathway and others.
